PDP3 (SGD:S000004447)
Organism: Saccharomyces cerevisiae S288C
Type: Gene Ontology causal activity model

Annotated activities:
- PDP3 has chromatin binding [direct assay: PMID 25104842]
- PDP3 acts in positive regulation of transcription elongation by RNA polymerase II [genetic interaction: PMID 25104842]
Other statements:
- PDP3 (located in cytosol) [direct assay: PMID 22932476]
- PDP3 (located in nucleus) [direct assay: PMID 22932476]
- PDP3 (part of NuA3 histone acetyltransferase complex) [direct assay: PMID 25104842]
- PDP3 (part of NuA3b histone acetyltransferase complex) [direct assay: PMID 25104842]